# ScpX, Sterol carrier protein X-related thiolase (Drosophila melanogaster)

Lipid-related gene in the LIPID MAPS Proteome Database (LMP008996). Gene ID 44183. UniProt Q9VJ43.

Synonyms: CG17320; Dmel\CG17320
Map Location: 37B1-37B1
GO function: transferase activity, transferring acyl groups other than amino-acyl groups (IEA)
GO component: lipid particle (IDA); peroxisome (ISM)
Domains: SCP2 sterol-binding domain; Thiolase, C-terminal; Thiolase, N-terminal; Thiolase, acyl-enzyme intermediate active site; Thiolase, conserved site; Thiolase-like; Thiolase-like, subgroup